Type: protein
Organism: Homo sapiens

Curated causal relations that act on it:
NUMA1 (Nuclear mitotic apparatus protein 1) up-regulates [this protein] by binding.
  Evidence (PMID 11956313; Homo sapiens): Direct binding of numa to tubulin is mediated by a novel sequence motif in the tail domain that bundles and stabilizes microtubules.

ixabepilone (chemical) down-regulates the activity of [this protein] by chemical inhibition.
  Evidence (PMID 18945860; Homo sapiens): Ixabepilone, the first drug in a new class of microtubule-stabilizing agents called epothilones, offers a new treatment option for patients with metastatic or locally advanced breast cancer who are refractory to standard chemotherapy.

Regulated entity: TUBB3
Identifier: Q13509
Protein name: Tubulin beta-3 chain